Action of SERMs
Treating ER-positive breast cancer: a review of the current FDA-approved SERMs and SERDs and their mechanisms of action. Nayoung Kim, et al. Oncol Rev. 2025;19(NA). PMC12018393, F5

Mechanism of action of SERMs. The selective estrogen receptor modulators (SERMs), tamoxifen, toremifene, and raloxifene bind to the ER like 17β-Estradiol (E2) to induce conformational change. Heat shock proteins (HSP) chaperones, such as HSP90 are released as part of ER activation and nuclear translocation from the ER hinge domain. This results in the dimerization of ER and translocation to the nucleus, preferentially activating the activation factor 1 (AF1) domain while suppressing the activation factor 2 (AF2)/ligand-binding domain (LDB). Secondly, SERM-bound ER will bind to the Estrogen Response Element (ERE) on promotors of target genes, thus resulting in transcription attenuation of E2-responsive genes due to the inactivation of the ligand-dependent AF2 domain and reduced ER co-activator binding. Additionally, SERMs can influence transcription factor pathways involving proteins such as STAT and AP-1 pathways via meditation through altered ER-cofactor interactions (22, 35, 104). Figure generated using (106)

Candidate Homo sapiens genes, from OCR of the figure and alias matching: SP1, PSG1, DAND5, FOS, FOSB, JUN, JUNB, JUND, EFNA5, IFNGR2, PSMD4, SOAT1, STAT1, STAT2, STAT3, STAT4, STAT6, STAT5A, STAT5B, KAT2B, CREBBP, EIF4E, OPN1LW, PAG1, PCBP4, SRC, NCOA1
